Crenatine A
KEGG compound C10002

Properties:
- Formula: C34H40N4O4
- Exact mass: 568.3050
- Mol weight: 568.70

Cross-references:
- CAS: 52801-20-4
- PubChem: 12188
- ChEBI: 3911
- KNApSAcK: C00001997
- J-GLOBAL: J2.771.477C
